Organism: Saccharomyces cerevisiae S288C
Assembly: Heterotrimer

Components:
- calcium(2+) (CHEBI:29108), 1 copy
- BMH1 (Protein BMH1, UniProt P29311), 2 copies
- NTH1 (Cytosolic neutral trehalase, UniProt P32356), 1 copy

EC: 3.2.1.28
Rhea reactions: RHEA:32675
PDB structures: 5N6N
Evidence: physical interaction evidence used in manual assertion (ECO:0000353); intact:EBI-7630977
References: PMID 22320399, PMID 29087344, PMID 17916074

Complex: Trehalose hydrolysis complex, NTH1-BMH1 variant
Complex Portal accession: CPX-26749
Also called: NTH-BMH1 complex; Trehalase complex

Catalyzes the hydrolysis of trehalose to glucose. Trehalose is a major storage, non-reducing disaccharide that serves as both a carbon and energy source and protects cells from stress conditions such as dehydration, temperature extremes, oxidative stress, and desiccation.

Properties: BMH1 interacts with the C-terminal domain of NTH1, its EF-hand-like motif calcium binding domain, and the flexible 'lid' loop, thereby enabling the correct spatial orientation of NTH1’s catalytic and calcium-binding needed to trigger NTH1’s trehalase activity. NTH1's N-terminal contains several putative protein kinase A (PKA) phosphorylation sites of which Ser-60 and Ser-83 are responsible for NTH1 activation. BMH1 activation of NTH1 is significantly more potent than Ca2+ mediated activation.

Gene Ontology: alpha,alpha-trehalase activity (GO:0004555); positive regulation of trehalose catabolic process (GO:1901319); transferase complex (GO:1990234)